EC 4.2.3.115: alpha-terpinene synthase

Class: Lyases (EC 4.-.-.-) > Carbon-oxygen lyases (EC 4.2.-.-) > Acting on phosphates (EC 4.2.3.-)
Reaction catalysed:
- (2E)-geranyl diphosphate = alpha-terpinene + diphosphate
Rhea reactions: (2E)-geranyl diphosphate = alpha-terpinene + diphosphate (RHEA:32563)
Comments:
- The enzyme has been characterized from Dysphania ambrosioides (American wormseed).
- The enzyme will also use (3R)-linalyl diphosphate.
- The reaction involves a 1,2-hydride shift.
- The 1-pro-S hydrogen of geranyl diphosphate is lost.
Cofactors recorded on its proteins: Mg(2+) (5), Mn(2+) (4)
Pathways recorded on its proteins:
- Secondary metabolite biosynthesis; terpenoid biosynthesis (5)

Swiss-Prot proteins (5 in 5 organisms):
- Cananga odorata (Ylang-ylang tree) (Uvaria odorata): TPS1 (A0A7G5KLV0)
- Cannabis sativa (Hemp) (Marijuana): TPS33PK (A0A1V0QSF4)
- Hedychium coronarium (White butterfly ginger-lily): TPS7 (W6HUT3)
- Origanum vulgare (Wild marjoram): TPS2 (E2E2P0)
- Thymus vulgaris (Thyme): TPS1 (A0A0M3Q1Q3)
